BEND7
Organism: Homo sapiens
Identifier: Q8N7W2
Protein name: BEN domain-containing protein 7

Regulation collected from pathway and interaction resources:
Binding partners, no direction known: BYSL [HuRI, InnateDB, IntAct; PMID 25416956, 32296183]; EIF1AD [HuRI, IntAct; PMID 25416956, 32296183]; EMD [HINT, HPRD, HuRI, IntAct, SPIKE; PMID 25910212, 16189514, 25416956, 32296183]; L3MBTL2 [HINT, HuRI, IntAct; PMID 26871637, 32296183]; LMO3 [HuRI, IntAct; PMID 27107012, 32296183]; MFAP1 [HuRI, IntAct; PMID 25416956, 32296183]; NIF3L1 [HPRD, IntAct, SPIKE; PMID 16189514, 19060904, 16713569]; NKAPD1 [HuRI, IntAct; PMID 25416956, 32296183]; PSMF1 [HPRD, SPIKE; PMID 16189514, 16713569]; SDCBP2 [HPRD, SPIKE; PMID 16189514]; U2AF2 [HPRD, SPIKE; PMID 16189514, 16713569]; USP20 [HuRI, IntAct; PMID 25416956, 32296183]

Intercellular roles and location: intracellular